Methylation of TP53BP1 by PRMT1 in response to DNA damage promotes double-strand break repair via nonhomologous end joining (Human).
Organism: Homo sapiens
Type: Gene Ontology causal activity model
Gene products: GFI1, PRMT1, TP53BP1

Activities in causal order:
1. enzyme-substrate adaptor activity, enabled by GFI1 [PMID 29651020]
   input: PRMT1 [PMID 29651020]; TP53BP1 [PMID 29651020]
   part of: DNA damage response [PMID 29651020]
   provides input for step 2 (PRMT1 protein-arginine omega-N asymmetric methyltransferase activity) [PMID 29651020]
2. protein-arginine omega-N asymmetric methyltransferase activity, enabled by PRMT1 [PMID 16294045]
   input: TP53BP1 [PMID 16294045]
   part of: DNA damage response [PMID 16294045]
   directly positively regulates (+) step 3 (TP53BP1 transcription coregulator activity) [PMID 16294045]
3. transcription coregulator activity, enabled by TP53BP1 [PMID 17805299]
   occurs in: site of double-strand break [PMID 22492721]
   part of: negative regulation of double-strand break repair via homologous recombination [PMID 23333306, PMID 23345425]